B3gnt4, UDP-GlcNAc:betaGal beta-1,3-N-acetylglucosaminyltransferase 4 (Rattus norvegicus)
============================================================

Lipid-related gene in the LIPID MAPS Proteome Database (LMP013029). Gene ID 288752. UniProt D4A3H6.

Map Location: 12q16
KEGG pathways: Glycosphingolipid biosynthesis - lacto and neolacto series; Metabolic pathways
Reactome pathways: Disease; Glycogen storage diseases; Glycosaminoglycan metabolism; Keratan sulfate biosynthesis; Keratan sulfate/keratin metabolism; MPS I - Hurler syndrome; MPS II - Hunter syndrome; MPS IIIA - Sanfilippo syndrome A; MPS IIIB - Sanfilippo syndrome B; MPS IIIC - Sanfilippo syndrome C; MPS IIID - Sanfilippo syndrome D; MPS IV - Morquio syndrome A; MPS IV - Morquio syndrome B; MPS IX - Natowicz syndrome; MPS VI - Maroteaux-Lamy syndrome; MPS VII - Sly syndrome; Metabolism; Metabolism of carbohydrates; Metabolism of proteins; Mucopolysaccharidoses; Myoclonic epilepsy of Lafora; O-linked glycosylation; O-linked glycosylation of mucins; Post-translational protein modification
GO function: galactosyltransferase activity (IEA)
GO process: protein glycosylation (IEA)
GO component: Golgi apparatus (IEA); integral component of membrane (IEA)
Domains: Glycosyl transferase, family 31